Ptk2b: innate immunity interactions
Curated in InnateDB. Organism: Mus musculus.

- Complex of 3 interactors (physical association). anti bait coimmunoprecipitation, macrophage, ascites, PMID 22493489
- Complex of 3 interactors (physical association). anti bait coimmunoprecipitation, thymocyte, PMID 10702271
- Jak2 physically interacts with Ptk2b (physical interaction). coimmunoprecipitation, fibroblast, PMID 10228162
- Ptk2b interacts with Sirpa (physical association). coimmunoprecipitation, macrophage, bone marrow, PMID 10469599